Methanofuran biosynthesis in Methanosarcina acetivorans (strain ATCC 35395 / DSM 2834 / JCM 12185 / C2A)

Class: Cofactor biosynthesis

Member: Probable L-tyrosine/L-aspartate decarboxylase, gene mfnA (MA_0006), UniProt Q8TUQ9, EC 4.1.1.11, 4.1.1.25
  L-tyrosine + H(+) = tyramine + CO2 [RHEA:14345]
  L-aspartate + H(+) = beta-alanine + CO2 [RHEA:19497]
  Cofactors: pyridoxal 5'-phosphate
  Evidence for the pathway: by sequence model
Member: (5-formylfuran-3-yl)methyl phosphate synthase, gene mfnB (MA_4436), UniProt Q8THS6, EC 4.2.3.153
  2 D-glyceraldehyde 3-phosphate = 4-(hydroxymethyl)-2-furancarboxaldehyde phosphate + phosphate + 2 H2O [RHEA:43536]
  Function: Catalyzes the formation of 4-(hydroxymethyl)-2-furancarboxaldehyde phosphate (4-HFC-P) from two molecules of glyceraldehyde-3-P (GA-3-P).
  Evidence for the pathway: by sequence model
